Caption: A simplified scheme of MAMP-responsive signaling cascades and phytoalexin biosynthesis pathways. (A) Signaling cascades regulate phytoalexin biosynthesis. Solid arrows indicate direct regulation and dashed lines indicate signal flow. (B) Diterpenoids and Trp-derived metabolites synthesis pathway. Key compounds in these metabolic pathways have a blue background. Genes encoding biosynthetic enzymes are in italic face. Characteristic pathways are shaded in red (rice) or in purple (Arabidopsis). Enzymes whose genes were shown to be upregulated by OsMPK3/OsMPK6 (red) or AtMPK3/AtMPK6 (purple) are indicated.
Paper: MAMP-responsive MAPK cascades regulate phytoalexin biosynthesis. Mitsuko Kishi-Kaboshi, et al. Plant Signal Behav. 2010 Dec;5(12):1653-1656. PMC3115126, F1
Pathway figure: A simplified scheme of MAMP-responsive signaling cascades and phytoalexin biosynthesis pathways
